Caption: Mechanism of uptake of non-organic and organic iodine compounds. Theoretical metabolic pathway of iodosalicylates, iodobenzoates, and plant-derived thyroid hormone analogs (PDTHA) in lettuce—summary of the study and literature data. 1 and 2—Processes that mainly occur in roots. Foliar activity intensifies after application of 5-ISA and 3,5-diISA. 3—Deiodination of 3,5-diISA. Observed increased content of 5-ISA following exogenous application of 3,5-diISA. 4—Deiodination of 5-diSA. Observed increased content of SA following exogenous application of 5-diSA and 3,5-diISA. ?—Undefined enzymatic/metabolic processes that carry out these reactions.
Paper: New Aspects of Uptake and Metabolism of Non-organic and Organic Iodine Compounds—The Role of Vanadium and Plant-Derived Thyroid Hormone Analogs in Lettuce. Sylwester Smoleń, et al. Front Plant Sci. 2021;12:653168. PMC8086602, F5
Pathway figure: New Aspects of Uptake and Metabolism of Non-organic and Organic Iodine Compounds—The Role of Vanadium and Plant-Derived Thyroid Hormone Analogs in Lettuce
